SYF2 (Homo sapiens): relations recorded in Comparative Toxicogenomics Database
Gene-to-gene relations here were derived automatically, often by joining two papers through a shared chemical. They need not mean that one gene acts on the other.

SYF2 has its expression controlled by PIK3CA [PMID 20453058].
SYF2 is affected by (-)-epigallocatechin 3-gallate [PMID 22079256]; 17beta-estradiol [PMID 31614463]; N(alpha)-methyl-L-tryptophan [PMID 31054353]; Resveratrol [PMID 23557933]; Vincristine [PMID 23649840]; acrylamide [PMID 32763439]; atrazine [PMID 22378314]; benzo[a]pyrene [PMID 27901495]; cisplatin [PMID 27594783]; copper(II) sulfate [PMID 19549813]; dicrotophos [PMID 28302478]; doxorubicin [PMID 29803840]; ethyl methanesulfonate [PMID 23649840]; formaldehyde [PMID 23649840]; kojic acid [PMID 16595896]; methyl methanesulfonate [PMID 23649840]; methylisothiazolinone [PMID 31629900]; methylmercury chloride [PMID 28001369]; potassium chromate [PMID 22079256]; ribonucleotide; urethane [PMID 28818685]; valproic acid [PMID 23179753, 25979313].